Organism: Lactiplantibacillus plantarum (strain ATCC BAA-793 / NCIMB 8826 / WCFS1) (Lactobacillus plantarum)

Sub-pathway: acetyl-CoA from myo-inositol
Step 1 of 7: Inositol 2-dehydrogenase/D-chiro-inositol 3-dehydrogenase, gene iolG (lp_3606), UniProt Q88S38, EC 1.1.1.18, 1.1.1.369
  myo-inositol + NAD(+) = scyllo-inosose + NADH + H(+) [RHEA:16949]
  1D-chiro-inositol + NAD(+) = scyllo-inosine + NADH + H(+) [RHEA:25832]
  Function: Involved in the oxidation of myo-inositol (MI) and D-chiro-inositol (DCI) to 2-keto-myo-inositol (2KMI or 2-inosose) and 1-keto-D-chiro-inositol (1KDCI), respectively.
  Evidence for the pathway: by sequence model
Step 2 of 7: Inosose dehydratase, gene iolE (lp_3607), UniProt Q88S37, EC 4.2.1.44
  scyllo-inosose = 3D-3,5/4-trihydroxycyclohexane-1,2-dione + H2O [RHEA:14065]
  Cofactors: glutathione, Co(2+), Mn(2+)
  Function: Catalyzes the dehydration of inosose (2-keto-myo-inositol, 2KMI or 2,4,6/3,5-pentahydroxycyclohexanone) to 3D-(3,5/4)-trihydroxycyclohexane-1,2-dione (D-2,3-diketo-4-deoxy-epi-inositol).
  Evidence for the pathway: by sequence model

Pathway: myo-inositol degradation into acetyl-CoA (polyol metabolism) in Lactiplantibacillus plantarum (strain ATCC BAA-793 / NCIMB 8826 / WCFS1) (Lactobacillus plantarum).
